Drug: Lefamulin (USAN/INN)
KEGG drug D11631

Properties:
Formula: C28H45NO5S
Exact mass: 507.3018
Mol weight: 507.73

Efficacy:
Antibacterial, Protein biosynthesis inhibitor

Targets:
50S ribosomal subunit

Metabolism:
Enzyme: CYP3A4

Class:
Antibacterial
DG01813  Pleuromutilin
Metabolizing enzyme substrate
DG01633  CYP3A/CYP3A4 substrate
DG02913  CYP3A4 substrate

Classification:
Anatomical Therapeutic Chemical (ATC) classification > J ANTIINFECTIVES FOR SYSTEMIC USE > J01 ANTIBACTERIALS FOR SYSTEMIC USE > J01X OTHER ANTIBACTERIALS > J01XX Other antibacterials > J01XX12 Lefamulin
Drug groups > Antibacterial > DG01813  Pleuromutilin > DG03066  Lefamulin
Drug groups > Metabolizing enzyme substrate > DG01633  CYP3A/CYP3A4 substrate > DG02913  CYP3A4 substrate > DG03066  Lefamulin
Antimicrobials > Antibacterials > Protein biosynthesis inhibitor > Pleuromutilin
New drug approvals in Europe [br08329.html] > European public assessment reports (EPAR) authorised medicine
Drug metabolizing enzymes and transporters [br08309.html] > Drug metabolizing enzymes

Comment:
Pleuromutilin derivative
ATC code: J01XX12
Chemical structure group: DG03066

Cross-references:
CAS: 1061337-51-6
PubChem: 405226498
PDB-CCD: 62B[PDBj]
